Pathway figure: Signaling pathways in cancer-associated fibroblasts and targeted therapy for cancer
Paper: Signaling pathways in cancer-associated fibroblasts and targeted therapy for cancer. Fanglong Wu, et al. Signal Transduct Target Ther. 2021;6:218. PMC8190181, F1
Candidate Homo sapiens genes, from OCR of the figure and alias matching: TCF12, SMAD7, SMAD2, SMAD3, SMAD4, CAV1, LPA, CD44, SRC, SKI, SOCS1, JAK2, STAT3, B4GALT3, FAP, EREG, IGF2R, IL33
Candidate Mus musculus genes, from OCR of the figure and alias matching: Tcf12, Smad7, Smad2, Smad3, Smad4, Cd44, Caf, Src, Ski, Socs1, Jak2, Stat3, B4galt3, Fap, Ereg, Igf2r

Caption: Conversion from normal fibroblasts (NFs) to cancer-associated fibroblasts (CAFs). a Grow factors and cytokines such as transforming growth factor-beta 1 (TGF-β1), osteopontin (OPN), and IL-1β combined with their reporters in NFs, then activated the downstream effector including miRNAs and CD44, etc. to regulate the targeted gene expression of CAFs through TGF-β/Smads and nuclear factor kappa-light-chain-enhancer of activated B cells (NF-κB) signaling pathways. b Cancer-derived exosomes shuttling cargos such as miRNAs and lncRNAs transformed NFs to CAFs via the downstream signals including TGF-β/Smads, Janus kinase/signal transducers and activators of transcription (JAK/STAT), NF-κB and mitogen-activated protein kinase (MAPK) cascades. c NF-CAF conversion was driven by glucose metabolism reprogramming and hypoxia-inducible factor-1α (HIF-1α) signaling pathway was implicated in this glycolysis. d Changes in cellular homeostasis triggered the self-propelled conversion by regulating the cytoskeletal proteins activation and secreted phenotype through the JAK/STAT and p53 signaling pathways. Fli-1 leukemia integration 1, TCF12 transcription factor 12, SOCS1 suppressor of cytokine signaling 1, B4GALT3 β-1,4-galactosyltransferases III, IGF2R insulin-like growth factor 2 receptor, LPA lysophosphatidic acid, VDAC voltage-dependent anion channel, YAP1 Yes-associated protein 1, TEAD1 TEA domain transcription factor-1, SDF-1 stromal cell-derived factor-1, also known as CXCL12, EREG epiregulin, ROS reactive oxygen species
